Reaction: (11E,13Z)-icosa-11,14-dienoate + NADPH = NADP(+) + dehydroabietadienal + H2O
Not balanced or not checked.

The same reaction in each source database:
- ModelSEED: H2O + NADP + 6 H+ + dehydroabietadienal = NADPH + (11E,13Z)-eicosadienoate

Names: aldehyde dehydrogenase [NAD(P)+]; ALDEHYDE-DEHYDROGENASE-NADORNOP+-RXN.c.metaexp.CPD-8724_CPD-9844_NADP_NADPH; ALDH; aldehyde:NAD(P)+ oxidoreductase; aldehyde dehydrogenase [NAD(P)(+)]
EC numbers: 1.2.1.5 (aldehyde dehydrogenase [NAD(P)(+)])
Source identifiers: ModelSEED rxn36631
MetaNetX MNXR181941
